Pathway: dimethylallyl diphosphate biosynthesis
Organism: Shigella flexneri serotype 5b (strain 8401)

Class: Isoprenoid biosynthesis

Sub-pathway: dimethylallyl diphosphate from (2E)-4-hydroxy-3-methylbutenyl diphosphate
Step 1 of 1: 4-hydroxy-3-methylbut-2-enyl diphosphate reductase, gene ispH (SFV_0023), UniProt Q0T8G5, EC 1.17.7.4
  isopentenyl diphosphate + 2 oxidized [2Fe-2S]-[ferredoxin] + H2O = (2E)-4-hydroxy-3-methylbut-2-enyl diphosphate + 2 reduced [2Fe-2S]-[ferredoxin] + 2 H(+) [RHEA:24488]
  dimethylallyl diphosphate + 2 oxidized [2Fe-2S]-[ferredoxin] + H2O = (2E)-4-hydroxy-3-methylbut-2-enyl diphosphate + 2 reduced [2Fe-2S]-[ferredoxin] + 2 H(+) [RHEA:24825]
  Cofactors: [4Fe-4S] cluster
  Evidence for the pathway: by sequence model

Sub-pathway: dimethylallyl diphosphate from isopentenyl diphosphate
Step 1 of 1: Isopentenyl-diphosphate Delta-isomerase, gene idi (SFV_2937), UniProt Q0T107, EC 5.3.3.2
  isopentenyl diphosphate = dimethylallyl diphosphate [RHEA:23284]
  Cofactors: Mg(2+), Mn(2+)
  Location: Cytoplasm
  Evidence for the pathway: by sequence model
